Lysine Biosynthesis in Pseudomonas putida
Subsystem of Taffi2014 - Extension of metabolic reconstruction of Pseudomonas putida KT2440 with aerobic pathway of PCBs degradation (BioModels MODEL1407250000), a genome-scale metabolic model of Pseudomonas putida. It holds 13 reactions and 13 genes.

- L-Aspartate + ATP => 4-Phospho-L-aspartate + ADP in the cytoplasm. aspartate kinase, irreversible (EC 2.7.2.4), encoded by PP_4473.
- 4-Phospho-L-aspartate + H+ + NADPH => L-Aspartate 4-semialdehyde + NADP+ + Phosphate in the cytoplasm. aspartate-semialdehyde dehydrogenase, irreversible (EC 1.2.1.11), encoded by PP_1989.
- L-Aspartate 4-semialdehyde + Pyruvate => 2,3-Dihydrodipicolinate + 2 H2O + H+ in the cytoplasm. dihydrodipicolinate synthase (EC 4.2.1.52), encoded by PP_1237.
- 2,3-Dihydrodipicolinate + H+ + NADPH => NADP+ + 2,3,4,5-Tetrahydrodipicolinate in the cytoplasm. dihydrodipicolinate reductase (NADPH) (EC 1.3.1.26), encoded by PP_4725. PMID 8990304.
- H2O + Succinyl-CoA + 2,3,4,5-Tetrahydrodipicolinate => CoA + N-Succinyl-2-L-amino-6-oxoheptanedioate in the cytoplasm. tetrahydrodipicolinate succinylase (EC 2.3.1.117), encoded by PP_1530.
- 2-Oxoglutarate + N-Succinyl-LL-2,6-diaminoheptanedioate <=> L-Glutamate + N-Succinyl-2-L-amino-6-oxoheptanedioate in the cytoplasm. succinyldiaminopimelate transaminase (EC 2.6.1.17), encoded by PP_1588.
- L-Homoserine + NAD+ <=> L-Aspartate 4-semialdehyde + H+ + NADH in the cytoplasm. homoserine dehydrogenase (NADH) (EC 1.1.1.3), encoded by PP_1470. PMID 5441405.
- 1,5-Diaminopentane + 2-Oxoglutarate => L-Glutamate + H2O + H+ + Piperideine in the cytoplasm. Cadaverine aminotranferase, no gene assigned.
- 2 H2O + NAD+ + Piperideine => 5-Aminopentanoate + H+ + NADH in the cytoplasm. Piperideine dehydrogenase (EC 1.5.1), no gene assigned.
- H2O + N-Succinyl-LL-2,6-diaminoheptanedioate => LL-2,6-Diaminoheptanedioate + Succinate in the cytoplasm. succinyl-diaminopimelate desuccinylase (EC 3.5.1.18), encoded by PP_1525.
- LL-2,6-Diaminoheptanedioate <=> meso-2,6-Diaminoheptanedioate in the cytoplasm. diaminopimelate epimerase (EC 5.1.1.7), encoded by (PP_3790) or (PP_5228).
- meso-2,6-Diaminoheptanedioate + H+ => CO2 + L-Lysine in the cytoplasm. diaminopimelate decarboxylase (EC 4.1.1.20), encoded by (PP_5227) or (PP_2077).
- ATP + L-Lysine + tRNA(Lys) => AMP + L-Lysine-tRNA (Lys) + Diphosphate in the cytoplasm. Lysyl-tRNA synthetase (EC 6.1.1.6), encoded by PP_1496. PMID 12534463.